Reaction: Rtotalcoa c (MNXM4801) + sn-glycerol 3-phosphate (MNXM66) = CoA (MNXM727276) + Lysophosphatidic acid (homo sapiens) (MNXM734214)
Not balanced or not checked.

The same reaction in each source database:
- BiGG: Coenzyme A + Lysophosphatidic acid (homo sapiens) = Glycerol 3-phosphate + Rtotalcoa c
- BiGG: Coenzyme A + 2 H+ + Lysophosphatidic acid (homo sapiens) = Glycerol 3-phosphate + Rtotalcoa c

Names: Glycerol-3-phosphate acyltransferase; Glycerol-3-Phosphate Acyltransferase

Source identifiers: BiGG GPAM_hs, BiGG GPAM_hs_1, BiGG GPAMm_hs
MetaNetX MNXR138489
